Target: MB
Organism: Homo sapiens
Identifier: P02144
Protein name: Myoglobin

Regulation collected from pathway and interaction resources:
- Signalling regulators without a cited paper, each activates MB: LPO [Wang]
- MEF2A (Myocyte-specific enhancer factor 2A) induces transcription of MB [ExTRI, GEREDB, JASPAR, NTNU.Curated, ORegAnno, PAZAR, DoRothEA confidence C; PMID 1406677, 16419034, 20675543, 7891680]
- AR (Androgen receptor) regulates transcription of MB [HTRIdb; PMID 20610535]
- CTCF (Transcriptional repressor CTCF) induces transcription of MB [DoRothEA-A, ENCODE-proximal, JASPAR, ORegAnno, PAZAR, DoRothEA confidence A; PMID 22951020]
- ESR1 (Estrogen receptor) induces transcription of MB [DoRothEA-A, HOCOMOCO, HTRI, HTRIdb, PAZAR, DoRothEA confidence A; PMID 20034404]
- TBP (TATA-box-binding protein) regulates transcription of MB [JASPAR, PAZAR, DoRothEA confidence C; PMID 9571041]

Intercellular roles and location: intracellular